MNXR173927: (4-hydroxyphenyl)ethan-1-one,NADPH:oxygen oxidoreductase (ester-forming)

Reaction: NAD(P) (MNXM137) + 4-hydroxyphenylacetate (MNXM735208) + H2O (WATER) = NAD(P)H (MNXM162231) + 4'-hydroxyacetophenone (MNXM2614) + O2 (MNXM735438)
Not balanced or not checked.
Compounds:
- NAD(P) (MNXM137; metacycM:NAD-P-OR-NOP), C21H25N7O14P2*, charge -1, SMILES [*]O[C@@H]1[C@H](O)[C@@H](COP(=O)([O-])OP(=O)([O-])OC[C@H]2O[C@@H]([N+]3=CC=CC(C(N)=O)=C3)[C@H](O)[C@@H]2O)O[C@H]1N1C=NC2=C(N)N=CN=C21
- 4-hydroxyphenylacetate (MNXM735208; chebi:48999), C8H7O3, charge -1, SMILES O=C([O-])CC1=CC=C(O)C=C1
- H2O (WATER; mnx:WATER), H2O, charge 0, SMILES [H]O[H]
- NAD(P)H (MNXM162231; metacycM:NADH-P-OR-NOP), C21H26N7O14P2*, charge -2, SMILES [*]O[C@@H]1[C@H](O)[C@@H](COP(=O)([O-])OP(=O)([O-])OC[C@H]2O[C@@H](N3C=CCC(C(N)=O)=C3)[C@H](O)[C@@H]2O)O[C@H]1N1C=NC2=C1N=CN=C2N
- 4'-hydroxyacetophenone (MNXM2614; chebi:28032), C8H8O2, charge 0, SMILES CC(=O)C1=CC=C(O)C=C1
- O2 (MNXM735438; chebi:15379), O2, charge 0, SMILES O=O
EC numbers: 1.14.13.84 (4-hydroxyacetophenone monooxygenase)

The same reaction in each source database:
- ModelSEED rxn17098 ((4-hydroxyphenyl)ethan-1-one,NADPH:oxygen oxidoreductase (ester-forming); 1.14.13.84-RXN.c; 4-hydroxyacetophenone monooxygenase; HAPMO): O2 + 4'-Hydroxyacetophenone + NADH-P-OR-NOP = H2O + 4-Hydroxyphenylacetate + NAD-P-OR-NOP
